Organism: Homo sapiens
Source: DisGeNet, disease

Members (2):
1. FOXC1, PITX2

Category: Axenfeld-Rieger syndrome